SFTPD: pathway-derived functional interactions
Reactome functional interaction network. Organism: Homo sapiens.

SFTPD is acted on by [expression control] CEBPA, CEBPB, CEBPD, JUN, JUNB, JUND.
SFTPD is functionally linked, without direction, to [same complex, shared input] CSF2RA, CSF2RB, DMBT1, SFTA3, SFTPA1, SFTPA2, SFTPB, SFTPC.